# pro-epidermal growth factor (Pro-epidermal growth factor, EGF, UniProt P01133)

Organism: Homo sapiens

## Function
EGF stimulates the growth of various epidermal and epithelial tissues in vivo and in vitro and of some fibroblasts in cell culture. Magnesiotropic hormone that stimulates magnesium reabsorption in the renal distal convoluted tubule via engagement of EGFR and activation of the magnesium channel TRPM6

## Reactions it takes part in
Interleukin-24 + Ciliary neurotrophic factor + pro-epidermal growth factor => Receptor+JAK

## Regulation
pro-epidermal growth factor activates (+) Epidermal growth factor receptor